Metabotropic glutamate receptor 5 (gene GRM5, UniProt P41594, HMDBP02180, locus 11q14.3); also called mGluR5

Organism: Homo sapiens
Location: Cell membrane; Multi-pass membrane protein
General function: Involved in G-protein coupled receptor activity
Specific function: Receptor for glutamate. The activity of this receptor is mediated by a G-protein that activates a phosphatidylinositol- calcium second messenger system and generates a calcium-activated chloride current
Domains: ANF_receptor (PF01094), 7tm_3 (PF00003), GluR_Homer-bdg (PF10606), NCD3G (PF07562)

Associated metabolites:
Calcium; Chloride ion; Acamprosate (PMID 15963001)

Gene Ontology:
Component: membrane part; intrinsic to membrane; integral to membrane; cell part
Function: receptor activity; transmembrane receptor activity; g-protein coupled receptor activity; signal transducer activity; molecular transducer activity
Process: g-protein coupled receptor protein signaling pathway; cell surface receptor linked signaling pathway; signaling pathway; signaling

References:
PMID 7908515, PMID 7688218